# PARP1-SMAD4 complex

Organism: Homo sapiens
Source: CORUM
Cell line: HaCaT cells
Purification: coimmunoprecipitation; proximity ligation assay
Reference: PMID 25133494

TGFbeta induces formation of endogenous complexes between Smads and PARP-1/2 in HaCaT cells. Smads interact with and activate auto-ADP-ribosylation of both PARP-1 and PARP-2. PARP-2, similar to PARP-1, negatively regulates specific TGFbeta target genes (fibronectin, Smad7) and Smad transcriptional responses.

Subunits (2):
- PARP1 (poly(ADP-ribose) polymerase 1): Poly [ADP-ribose] polymerase 1
- SMAD4 (SMAD family member 4): Mothers against decapentaplegic homolog 4

Functions: nucleus; regulation of DNA-templated transcription; regulation of gene expression; regulation of cell population proliferation; protein poly-ADP-ribosylation; response to transforming growth factor beta
